MNXR175637: lecithinase D

Reaction: Lecithin + H2O = L-PHOSPHATIDATE + H(+) + choline
Mass and charge balanced.
Compounds:
- Lecithin (MNXM1107699; seedM:cpd11624), C10H18NO8P*2, charge 0, SMILES [*]C(=O)OCC(COP(=O)([O-])OCC[N+](C)(C)C)OC([*])=O
- H2O (WATER; mnx:WATER), H2O, charge 0, SMILES [H]O[H]
- L-PHOSPHATIDATE (MNXM1107832; seedM:cpd27368), C5H5O8P*2, charge -2, SMILES [*]C(=O)OC[C@H](COP(=O)([O-])[O-])OC([*])=O
- H(+) (MNXM1; mnx:PROTON), H, charge 1, SMILES [H+]
- choline (MNXM90; chebi:15354), C5H14NO, charge 1, SMILES C[N+](C)(C)CCO
EC numbers: 3.1.4.4 (phospholipase D)

The same reaction in each source database:
- ModelSEED rxn20542 (lecithinase D; PHOSCHOL-RXN.c; Phospholipase D; choline phosphatase; lipophosphodiesterase II; phosphatidylcholine phosphatidohydrolase; phospholipase D): H2O + Lecithin = H+ + Choline + L-PHOSPHATIDATE
- ModelSEED rxn20543 (lecithinase D; PHOSCHOL-RXN.e; Phospholipase D; choline phosphatase; lipophosphodiesterase II; phosphatidylcholine phosphatidohydrolase; phospholipase D): H2O + Lecithin = H+ + Choline + L-PHOSPHATIDATE
- ModelSEED rxn32847 (Phospholipase D; choline phosphatase; lecithinase D; lipophosphodiesterase II; phosphatidylcholine phosphatidohydrolase; phospholipase D; rxn511_p): H2O + Lecithin = H+ + Choline + L-PHOSPHATIDATE
- ModelSEED rxn32849 (Phospholipase D; choline phosphatase; lecithinase D; lipophosphodiesterase II; phosphatidylcholine phosphatidohydrolase; phospholipase D; rxn511_v): H2O + Lecithin = H+ + Choline + L-PHOSPHATIDATE
